NOS2: pathway-derived functional interactions
Reactome functional interaction network. Organism: Homo sapiens.

- NOS2 acts on [activation] IL12A, IL12B, IL12RB1, IL12RB2, JAK2, TYK2.
- NOS2 is acted on by [activation] SRC.
- NOS2 is acted on by [expression control] CEBPA, HIF1A, JUN, NFKB1, RELA, STAT1, STAT3, TP53.
- NOS2 is functionally linked, without direction, to [same complex, shared input] PEX10, PEX12, PEX13, PEX14, PEX2, PEX5.